# NSD2
Organism: Homo sapiens
Identifier: O96028
Protein name: Histone-lysine N-methyltransferase NSD2

Regulation collected from pathway and interaction resources:
1. ATM (Serine-protein kinase ATM) acts on NSD2 [HPRD, PhosphoSite, REACH, SPIKE, Sparser, iPTMnet, phosphoELM; PMID 21293379, 22160056, 22266761, 23456262, 29937925, 31217297, 17525332]
2. AKT1 (RAC-alpha serine/threonine-protein kinase) acts on NSD2 [PhosphoSite; PMID 28319045]
3. AURKA (Aurora kinase A) activates NSD2 [SIGNOR; PMID 35389552]
4. BRCA1 (Breast cancer type 1 susceptibility protein) inhibits NSD2 [SIGNOR; PMID 32826945]
5. AR (Androgen receptor) regulates transcription of NSD2 [HTRIdb; PMID 20610535]
6. FOXP3 (Forkhead box protein P3) regulates transcription of NSD2 [HTRIdb; PMID 20554955]
7. Small molecules without a cited paper, each acts on NSD2: 4212 [CancerDrugsDB]
8. Phosphorylation at Ser56 by AURKA [SIGNOR; PMID 35389552]
9. Phosphorylation at Ser102 by ATM [HPRD, PhosphoSite, REACH, Sparser, phosphoELM; PMID 21293379, 22160056, 22266761, 23456262, 29937925, 31217297]
10. Phosphorylation at Ser172 by AKT1 [PhosphoSite]
11. Ubiquitination at Lys292 by BRCA1 [SIGNOR; PMID 32826945]
12. Binding partners, no direction known: APP [HINT, InnateDB; PMID 21244100, 21832049]; MDC1 [DIP, IntAct; PMID 21293379]

Intercellular roles and location: intracellular
NetPath pathways: Androgen receptor (AR)